A biochemical reaction

[Equation]
RCH2NH2 + H2O + Oxygen <=> Aldehyde + Ammonia + Hydrogen peroxide

[Compounds]
  H2O (C00001, H2O)
  Oxygen (C00007, O2)
  Ammonia (C00014, NH3)
  Hydrogen peroxide (C00027, H2O2)
  Aldehyde (C00071, CHOR)
  RCH2NH2 (C00375, CH4NR)

[Substrate-product pairs]
  Aldehyde / RCH2NH2 (RC01708)
  Oxygen / Hydrogen peroxide (RC02755)

This reaction is RCH2NH2:oxygen oxidoreductase (deaminating) (copper-containing).
KEGG reaction R01853

[Enzymes]
  primary-amine oxidase (EC 1.4.3.21)

[Comment]
  general reaction

[Cross-references]
  RHEA: 16156 26417
